HORMAD2-AS1 (Homo sapiens): relations recorded in Comparative Toxicogenomics Database

HORMAD2-AS1 is affected by N-Nitrosopyrrolidine [PMID 32234424]; O-methyleugenol [PMID 32234424]; aflatoxin B1 [PMID 32234424]; benzo[a]pyrene [PMID 32234424]; benzo[e]pyrene [PMID 30157460]; methapyrilene [PMID 30157460].